Cuminaldehyde (cpd03984) in ModelSEED biochemistry

formula C10H12O, charge 0, mass 148.0; SMILES CC(C)c1ccc(C=O)cc1; InChIKey WTWBUQJHJGUZCY-UHFFFAOYSA-N

Synonyms: 4-Isopropylbenzaldehyde; 4-isopropylbenzaldehyde; p-cumic aldehyde; cumaldehyde; cuminal; cuminic aldehyde; p-Cumic aldehyde

KEGG C06577; MetaCyc CPD-1003

Formed in:
- NAD + p-Cumic alcohol <=> NADH + H+ + Cuminaldehyde (rxn03547, EC 1.1.1.90, 1.1.1.M33)
Consumed in:
- H2O + NAD + Cuminaldehyde => NADH + 2 H+ + p-Cumate (rxn03550, EC 1.2.1.29)